Organism: Pseudomonas aeruginosa PAO1
Source: PAMDB

## Reactions of these enzymes among the pathway's metabolites
1. L-Methionine + Water + Adenosine triphosphate => Phosphate + Pyrophosphate + S-adenosyl-L-methionine; enzyme: S-adenosylmethionine synthase (metK)

## Proteins
S-adenosylmethionine synthase (metK, PA0546); 5-methyltetrahydropteroyltriglutamate--homocysteine methyltransferase (metE, PA1927)

## Metabolites
5-methyltetrahydropteroyl+tri-L-glutamate; tetrahydropteroyl+tri-L-glutamate; L-methionine; ATP; phosphate; diphosphate; S-adenosyl-L-methionine; L-homocysteine; (S)-4,5-dihydroxypentan-2,3-dione; H2O; S-adenosyl-L-homocysteine; S-ribosyl-L-homocysteine; adenine

Pathway: S -adenosyl-L-methionine cycle I (PWY-6151)